Reaction: Isobutyronitrile + [Reduced NADPH---hemoprotein reductase] + Oxygen <=> Acetone cyanohydrin + [Oxidized NADPH---hemoprotein reductase] + H2O
KEGG reaction R11642

[Equation]
Isobutyronitrile + [Reduced NADPH---hemoprotein reductase] + Oxygen <=> Acetone cyanohydrin + [Oxidized NADPH---hemoprotein reductase] + H2O

[Compounds]
H2O (C00001, H2O)
Oxygen (C00007, O2)
Isobutyronitrile (C02420, C4H7N)
Acetone cyanohydrin (C02659, C4H7NO)
[Reduced NADPH---hemoprotein reductase] (C03024)
[Oxidized NADPH---hemoprotein reductase] (C03161)

[Substrate-product pairs]
Isobutyronitrile / Acetone cyanohydrin (RC03495)

[Pathways]
Cyanoamino acid metabolism (map00460)
Metabolic pathways (map01100)
Biosynthesis of secondary metabolites (map01110)

[Enzymes]
(E)-2-methylbutanal oxime monooxygenase (EC 1.14.14.41)

[Orthologs]
(E)-2-methylbutanal oxime monooxygenase (CYP71E7, K16265)

[Comment]
the last step of three-step reaction (see R11598, R10034+R11641+R11642)

[Cross-references]
RHEA: 51967
